BirA regulon
Yersinia pestis KIM, RegPrecise 3

Biological process: Biotin biosynthesis
Effector: Biotin
Regulator family: BirA
Regulator locus tag: y0472
Regulog: BirA - Enterobacteriales
Regulator type: Transcription factor
Regulation mode: repressor
Size: 6 genes in 3 operons
Method: comparative genomics reconstruction; positions are relative to the first gene's start codon

Regulated operons:
- bioA. Site: CTGTCAACC-(16)-GGTTTACAA at -43 (score 9). Genes: bioA (y3032): Adenosylmethionine-8-amino-7-oxononanoate aminotransferase (EC 2.6.1.62).
- bioB-bioF-bioC-bioD. Site: TTGTAAACC-(16)-GGTTGACAG at -89 (score 9). Genes: bioB (y3031): Biotin synthase (EC 2.8.1.6); bioF (y3030): 8-amino-7-oxononanoate synthase (EC 2.3.1.47); bioC (y3029): Biotin synthesis protein bioC; bioD (y3028): Dethiobiotin synthetase (EC 6.3.3.3).
- yigM. Site: TTATCAACA-(15)-ATTTTAAAA at -109 (score 5.6). Genes: yigM (y0440): Predicted biotin transporter YigM.
